MAP3K5: innate immunity interactions
Curated in InnateDB. Organism: Homo sapiens.

APP interacts with MAP3K5 (physical association). coimmunoprecipitation, brain, PMID 16049941; proximity ligation assay, PMID 25241761
ARRB2 physically interacts with MAP3K5 (physical interaction). gst pull down, fibroblast, kidney cell line, PMID 18408005; peptide array, PMID 19782076; unspecified method, PMID 19782076
BIRC2 interacts with MAP3K5 (physical association). pull down, PMID 17220297
BIRC5 physically interacts with MAP3K5 (physical interaction). anti tag coimmunoprecipitation, epithelial cell, liver cancer cell, PMID 16540654
Complex of 3 interactors (physical association). coimmunoprecipitation, epithelial cell, cervical cancer cell line, PMID 19935702
DAB2IP physically interacts with MAP3K5 (physical interaction). coimmunoprecipitation, endothelial cell, EAhy 926 cell, PMID 15310755
GEMIN5 physically interacts with MAP3K5 (physical interaction). coimmunoprecipitation, kidney cell line, PMID 17541429; gst pull down, PMID 17541429; pull down, PMID 17541429
GSPT1 physically interacts with MAP3K5 (physical interaction). coimmunoprecipitation, kidney cell line, PMID 17700517
MAP2K3 interacts with MAP3K5 (physical association). anti tag coimmunoprecipitation, epithelial cell, embryonic kidney cell line, PMID 19880523; anti bait coimmunoprecipitation, PMID 19805025; affinity chromatography technology, PMID 16709866
MAP2K3 physically interacts with MAP3K5 (physical interaction). coimmunoprecipitation, leukocyte, blood, PMID 16709866
MAP2K4 physically interacts with MAP3K5 (physical interaction). anti tag coimmunoprecipitation, kidney cell line, PMID 17541429; gst pull down, fibroblast, kidney cell line, PMID 18408005; enzymatic study, PMID 15258908
MAP3K5 interacts with JAK2 (physical association). coimmunoprecipitation, endothelial cell, aorta endothelium, PMID 19287004; affinity chromatography technology, PMID 19287004
MAP3K5 interacts with TXN (physical association). anti tag coimmunoprecipitation, epithelial cell, embryonic kidney cell line, PMID 19880523; affinity chromatography technology, PMID 9564042; affinity chromatography technology, PMID 11689443; affinity chromatography technology, PMID 12089063; anti bait coimmunoprecipitation, PMID 19805025; affinity chromatography technology, PMID 17724081; affinity chromatography technology, PMID 20385180; affinity chromatography technology, PMID 17331951; affinity chromatography technology, PMID 10843682; anti bait coimmunoprecipitation, epithelial cell, cervical cancer cell line, PMID 12077134
MAP3K5 physically interacts with AKT2 (physical interaction). coimmunoprecipitation, ovary cancer cell line, PMID 12697749; enzymatic study, PMID 12697749
MAP3K5 physically interacts with MAP3K5 (physical interaction; MAP3K5 as self). anti tag coimmunoprecipitation, kidney cell line, PMID 17541429
MAP3K7 physically interacts with MAP3K5 (physical interaction). two hybrid, PMID 10921914; anti tag coimmunoprecipitation, kidney cell line, PMID 10921914
MAPK14 physically interacts with MAP3K5 (physical interaction). coimmunoprecipitation, leukocyte, blood, PMID 16709866
PTPN11 interacts with MAP3K5 (physical association). coimmunoprecipitation, endothelial cell, aorta endothelium, PMID 19287004; pull down, endothelial cell, aorta endothelium, PMID 19287004; affinity chromatography technology, PMID 19287004
Phosphorylation of Map2k4 by MAP3K5 (phosphorylation; Map2k4 as enzyme target, MAP3K5 as enzyme). in-gel kinase assay, kidney cell line, PMID 8940179
Phosphorylation of STRAP by MAP3K5 (phosphorylation reaction; MAP3K5 as enzyme, STRAP as enzyme target). in-gel kinase assay, PMID 19880523
Phosphorylation of MAP3K5 by AKT1 (phosphorylation reaction; AKT1 as enzyme, MAP3K5 as enzyme target). in-gel kinase assay, PMID 11154276
Phosphorylation of MAP3K5 by JAK2 (phosphorylation reaction; JAK2 as enzyme, MAP3K5 as enzyme target). protein kinase assay, PMID 19287004
Phosphorylation of MAP3K5 by AKT2 (phosphorylation; AKT2 as enzyme, MAP3K5 as enzyme target). protein kinase assay, ovary cancer cell line, PMID 12697749
Phosphorylation of MAP3K5 by MAP3K5 (phosphorylation; MAP3K5 as enzyme, MAP3K5 as enzyme target). protein kinase assay, PMID 14761963
Phosphorylation of MAP3K5 by JAK1 (phosphorylation reaction; JAK1 as enzyme, MAP3K5 as enzyme target). protein kinase assay, PMID 19287004
RAF1 physically interacts with MAP3K5 (physical interaction). anti tag coimmunoprecipitation, fibroblast, kidney, PMID 11427728; pull down, PMID 11427728
SOCS1 interacts with MAP3K5 (physical association). pull down, endothelial cell, aorta endothelium, PMID 19287004; coimmunoprecipitation, kidney cell line, PMID 19287004; affinity chromatography technology, PMID 16407264; affinity chromatography technology, PMID 18776134
STAT5A interacts with MAP3K5 (physical association; MAP3K5 dna). chromatin immunoprecipitation array, CD4-positive, alpha-beta T cell, peripheral blood, PMID 24497979
STRAP interacts with MAP3K5 (physical association). coimmunoprecipitation, epithelial cell, embryonic kidney cell line, PMID 19880523
TPD52L1 physically interacts with MAP3K5 (physical interaction). gst pull down, kidney cell line, PMID 14761963; anti tag coimmunoprecipitation, kidney cell line, PMID 14761963; coimmunoprecipitation, kidney cell line, PMID 14761963
TRAF2 physically interacts with MAP3K5 (physical interaction). coimmunoprecipitation, kidney cell line, PMID 17700517; coimmunoprecipitation, endothelial cell, EAhy 926 cell, PMID 15310755; anti tag coimmunoprecipitation, PMID 19805025
TRAF6 physically interacts with MAP3K5 (physical interaction). anti tag coimmunoprecipitation, kidney cell line, PMID 10921914; anti tag coimmunoprecipitation, kidney cell line, PMID 10523862
YWHAQ interacts with MAP3K5 (physical association). anti tag coimmunoprecipitation, epithelial cell, embryonic kidney cell line, PMID 19880523